# Kaempferol <=> Dihydrokaempferol
KEGG reaction R13068

Equation
Kaempferol <=> Dihydrokaempferol

Compounds
Dihydrokaempferol (C00974, C15H12O6)
Kaempferol (C05903, C15H10O6)

Substrate-product pairs
Dihydrokaempferol / Kaempferol (RC00657)

Pathways
Degradation of flavonoids (map00946)
Metabolic pathways (map01100)

Orthologs
flavone/flavonol reductase (flr, K26176)

Comment
flavone/flavonol reductase
unclear reaction

References
Yang G et al. Discovery of an ene-reductase for initiating flavone and flavonol catabolism in gut bacteria. Nat Commun 12:790 (2021) PMID:33542233
